Compound: 4-Amino-5-hydroxymethyl-2-methylpyrimidine
KEGG compound C01279
Also called: Toxopyrimidine; 4-Amino-2-methyl-5-pyrimidinemethanol; HMP

[Properties]
Formula: C6H9N3O
Exact mass: 139.0746
Mol weight: 139.16

[Reactions]
Thiamine + H2O <=> 4-Amino-5-hydroxymethyl-2-methylpyrimidine + 5-(2-Hydroxyethyl)-4-methylthiazole + H+ (R02133, EC 3.5.99.2)
ATP + 4-Amino-5-hydroxymethyl-2-methylpyrimidine <=> ADP + 4-Amino-2-methyl-5-(phosphooxymethyl)pyrimidine (R03471, EC 2.7.1.49)
4-Amino-5-aminomethyl-2-methylpyrimidine + H2O <=> 4-Amino-5-hydroxymethyl-2-methylpyrimidine + Ammonia (R09993, EC 3.5.99.2, 3.5.99.-)

[Pathways]
Thiamine metabolism (map00730)
Metabolic pathways (map01100)
Biosynthesis of cofactors (map01240)
ABC transporters (map02010)

[Modules]
Thiamine salvage pathway, HMP/HET => TMP (M00899)

[Cross-references]
CAS: 73-67-6
PubChem: 4498
ChEBI: 16892
KNApSAcK: C00007494
PDB-CCD: HMH[PDBj]
NIKKAJI: J544.797F
